L-lysine biosynthesis via DAP pathway in Rhodopseudomonas palustris (strain BisB5)

Class: Amino-acid biosynthesis

Sub-pathway: (S)-tetrahydrodipicolinate from L-aspartate
Step 4 of 4: 4-hydroxy-tetrahydrodipicolinate reductase, gene dapB (RPD_0385), UniProt Q13E66, EC 1.17.1.8
  (S)-2,3,4,5-tetrahydrodipicolinate + NAD(+) + H2O = (2S,4S)-4-hydroxy-2,3,4,5-tetrahydrodipicolinate + NADH + H(+) [RHEA:35323]
  (S)-2,3,4,5-tetrahydrodipicolinate + NADP(+) + H2O = (2S,4S)-4-hydroxy-2,3,4,5-tetrahydrodipicolinate + NADPH + H(+) [RHEA:35331]
  Location: Cytoplasm
  Function: Catalyzes the conversion of 4-hydroxy-tetrahydrodipicolinate (HTPA) to tetrahydrodipicolinate.
  Evidence for the pathway: by sequence model

Sub-pathway: LL-2,6-diaminopimelate from (S)-tetrahydrodipicolinate (succinylase route)
Step 1 of 3: 2,3,4,5-tetrahydropyridine-2,6-dicarboxylate N-succinyltransferase, gene dapD (RPD_0075), UniProt Q13F24, EC 2.3.1.117
  (S)-2,3,4,5-tetrahydrodipicolinate + succinyl-CoA + H2O = (S)-2-succinylamino-6-oxoheptanedioate + CoA [RHEA:17325]
  Location: Cytoplasm
  Evidence for the pathway: by sequence model
Step 3 of 3: Succinyl-diaminopimelate desuccinylase, gene dapE (RPD_0077), UniProt Q13F22, EC 3.5.1.18
  N-succinyl-(2S,6S)-2,6-diaminopimelate + H2O = (2S,6S)-2,6-diaminopimelate + succinate [RHEA:22608]
  Cofactors: Zn(2+), Co(2+)
  Function: Catalyzes the hydrolysis of N-succinyl-L,L-diaminopimelic acid (SDAP), forming succinate and LL-2,6-diaminopimelate (DAP), an intermediate involved in the bacterial biosynthesis of lysine and meso-diaminopimelic acid, an essential component of bacterial cell walls.
  Evidence for the pathway: by sequence model

Sub-pathway: DL-2,6-diaminopimelate from LL-2,6-diaminopimelate
Step 1 of 1: Diaminopimelate epimerase, gene dapF (RPD_0514), UniProt Q13DT7, EC 5.1.1.7
  (2S,6S)-2,6-diaminopimelate = meso-2,6-diaminopimelate [RHEA:15393]
  Location: Cytoplasm
  Evidence for the pathway: by sequence model
